# SUV39H1
Type: protein
Organism: Homo sapiens
Identifier: O43463
Protein name: Histone-lysine N-methyltransferase SUV39H1

Targets:
- SUV39H1 represses the expression of MYOD1 by transcriptional regulation (indirect). PMID 23435416
- SUV39H1 represses the expression of MYOG by transcriptional regulation (indirect). PMID 23435416